Metabolism of polyamines

Organism: Homo sapiens
Source: Reactome R-HSA-351202; GO: polyamine metabolic process (GO:0006595)

Three polyamines - putrescine, spermine, and spermidine - are derived from ornithine by decarboxylation and condensation reactions. Arginine is metabolised similarly to form a fourth polyamine, agmatine. Polyamine levels are tightly regulated at the level of the enzyme ornithine decarboxylase (ODC) (Hillary and Pegg 2003; Moinard et al. 2005; Urdiales et al. 2001).
References, PMID: 15784477, 12686127, 11564948

Part of: Amino acid and derivative metabolism
Child pathways:
- Interconversion of polyamines
- Regulation of ornithine decarboxylase (ODC)
- Agmatine biosynthesis

Steps, following the curated links (steps without a link are placed after those that make their inputs):

Step 1. ODC dimerizes
2 PXLP-K69-ODC1 => PXLP-K69-ODC1 dimer
Compartment: cytosol
Enzyme or catalyst: PXLP-K69-ODC1, ornithine decarboxylase activator activity
Inhibited by: ODC:OAZ complex
Cytosolic pyridoxal phosphate-conjugated ornithine decarboxylase 1 (PXLP-K69-ODC1) monomers dimerize to form catalytically active ODC (Almrud et al. 2000).
Where:
  PXLP-K69-ODC1: with N6-pyridoxal phosphate-L-lysine at 69
  PXLP-K69-ODC1 dimer = complex of 2 PXLP-K69-ODC1
  ODC:OAZ complex = complex of PXLP-K69-ODC1, OAZ
  OAZ = any of OAZ1, OAZ2, OAZ3
References, PMID: 10623504
Next: step 2

Step 2. ornithine => putrescine + CO2
L-Orn + H+ => Putrescine + CO2
Compartment: cytosol
Enzyme or catalyst: PXLP-K69-ODC1 dimer, ornithine decarboxylase activity (EC 4.1.1.17)
L-ornithine is converted into putrescine by cytosolic ornithine decarboxylase (ODC). The enzyme, conjugated with pyridoxal phosphate, is active as a dimer (Almrud et al. 2000; Dufe et al. 2007).
Where:
  L-Orn = L-ornithinium(1+)
  Putrescine = 1,4-butanediammonium
References, PMID: 17407445, 10623504
Next: step 4

Step 3. S-Adenosyl methionine <=> Decarboxylated-Adenosyl methionine + CO2
SAM + H+ => CO2 + SAM
Compartment: cytosol
Enzyme or catalyst: AMD1(1-67), adenosylmethionine decarboxylase activity (EC 4.1.1.50)
S-Adenosylmethionine decarboxylase belongs to a small class of amino acid decarboxylases that use a covalently bound pyruvate as a prosthetic group. It is an essential enzyme for polyamine biosynthesis and provides an important target for the design of anti-parasitic and cancer chemotherapeutic agents. It catalyzes the formation of the aminopropyl group donor in the biosynthesis of the polyamines spermidine and spermine. These pyruvoyl-dependent decarboxylases also form amines such as histamine, decarboxylated S-adenosylmethionine, phosphatidylethanolamine (a component of membrane phospholipids), and -alanine (a precursor of coenzyme A), which are all of critical importance in cellular physiology and provide important targets for drug design.
Where:
  SAM = S-adenosyl-L-methionine zwitterion
References, PMID: 10029540, 11583147
Follows, from another pathway: MAT1A multimers transfer Ado from ATP to L-Met (in Sulfur amino acid metabolism)
Next: step 4, step 5

Step 4. Putrescine + dc-Adenosyl methionine => Spermidine + 5'-methylthioadenosine
Putrescine + SAM => SPM + MTAD + H+
Compartment: cytosol
Enzyme or catalyst: SRM, spermidine synthase activity (EC 2.5.1.16)
Spermidine synthase (SRM) carries out the final step of spermidine biosynthesis, transferring an aminopropyl group from decarboxylated S-adenosylmethionine (dc-AdoMet) to putrescine to form spermidine (SPM) (Myohanen et al. 1991; Wu et al. 2007).
Where:
  SPM = spermidine(3+)
  MTAD = 5'-S-methyl-5'-thioadenosine
References, PMID: 2069720, 17585781
Follows, from another pathway: agmatine + H2O => urea + putrescine (in Agmatine biosynthesis)
Next: step 5
Leads on, in another pathway, to: MTA is cleaved and phosphorylated (in Methionine salvage pathway); Spermidine => N-acetylated spermidine (in Interconversion of polyamines)

Step 5. dc-Adenosyl methionine + Spermidine => Spermine + 5'-methylthioadenosine
SPM + SAM => MTAD + SPN + H+
Compartment: cytosol
Enzyme or catalyst: SMS, spermine synthase activity (EC 2.5.1.22)
Spermine synthase (SMS), a member of the spermidine/spermine synthases family, is a ubiquitous enzyme of polyamine metabolism. Here, it transfers an aminopropyl group from decarboxylated S-adenosylmethionine (dc-AdoMet) to spermidine (SPM) to form spermine (SPN) (Korhonen et al. 1995; Wu et al. 2008).
Where:
  SPN = spermine(4+)
References, PMID: 18367445, 7546290
Leads on, in another pathway, to: MTA is cleaved and phosphorylated (in Methionine salvage pathway); Spermine => N-acetylated spermine (in Interconversion of polyamines)

Step 6. Unknown ALDH oxidizes 3-AAPNAL
3AAPNAL + H2O + NAD(P)+ => NAD(P)H + N-acetyl-beta-Ala + 2 H+
Compartment: cytosol
Enzyme or catalyst: Unknown aldehyde dehydrogenase, aldehyde dehydrogenase (NAD+) activity (EC 1.2.1.3)
An unspecified aldehyde dehydrogenase catalyzes the oxidation of 3-acetamidopropanal (3-AAPNAL) to N-acetyl-beta-alaninate, which is secreted (Wu et al., 2017). We infer this reaction from the existence of the product and the educt, and the existence of analogous reactions (Ambroziak et al., 1991; Riveros-Rosas et al., 2012).
Where:
  3AAPNAL = 3-acetamidopropanal
  NAD(P)+ = any of NAD, NADP+
  NAD(P)H = any of NADH, NADPH
  N-acetyl-beta-Ala = N-acetyl-beta-alaninate
References, PMID: 1799975, 23219887, 28694431

Members (sub-pathways included) (46): ADRM1, AGMAT, AMD1, AZIN1, AZIN2, NQO1, OAZ1, OAZ2, OAZ3, ODC1, PAOX, PSMA1, PSMA2, PSMA3, PSMA4, PSMA5, PSMA6, PSMA7, PSMB1, PSMB2, PSMB3, PSMB4, PSMB5, PSMB6, PSMB7, PSMC1, PSMC2, PSMC3, PSMC4, PSMC5, PSMC6, PSMD1, PSMD11, PSMD12, PSMD13, PSMD14, PSMD2, PSMD3, PSMD6, PSMD7, PSMD8, SAT1, SEM1, SMOX, SMS, SRM